enabled by ZFYVE26 PMID:25365221Hsap
GO-CAM causal activity model. Organism: Homo sapiens.

Activities:
1. protein binding, enabled by PI4KB [physical interaction: PMID 25365221]
   input: SPG11 [PMID 25365221]
2. protein binding, enabled by PI4KB [physical interaction: PMID 25365221]
   input: ZFYVE26 [PMID 25365221]
3. activity of PI4KB [RNAi, mutant phenotype: PMID 25365221]
   is causally upstream of or within lysosome organization [RNAi: PMID 25365221]
4. activity of SPG11 [RNAi: PMID 25365221]
   is causally upstream of or within lysosome organization [RNAi: PMID 25365221]
5. protein kinase binding, enabled by SPG11 [physical interaction: PMID 25365221]
   input: PI4KB [PMID 25365221]
6. protein binding, enabled by SPG11 [physical interaction: PMID 25365221]
   input: ZFYVE26 [PMID 25365221]
7. activity of SPG11 [RNAi: PMID 25365221]
   is causally upstream of or within autophagosome organization [RNAi: PMID 25365221]
8. activity of ZFYVE26 [RNAi: PMID 25365221]
   is causally upstream of or within lysosome organization [RNAi: PMID 25365221]
9. activity of ZFYVE26 [RNAi: PMID 25365221]
   is causally upstream of or within autophagosome organization [RNAi: PMID 25365221]
10. protein binding, enabled by ZFYVE26 [physical interaction: PMID 25365221]
   input: SPG11 [PMID 25365221]
11. protein kinase binding, enabled by ZFYVE26 [physical interaction: PMID 25365221]
   input: PI4KB [PMID 25365221]
Other statements:
- EEA1 (located in early endosome) [direct assay: PMID 25365221]
- IGF2R (located in late endosome) [direct assay: PMID 25365221]
- LAMP1 (located in lysosome) [direct assay: PMID 25365221]
- MAP1LC3A (located in autophagosome) [direct assay: PMID 25365221]
- PI4KB (located in Golgi apparatus) [direct assay: PMID 25365221]
- SPG11
- SPNS1 (located in lysosome) [direct assay: PMID 25365221]
- SQSTM1 (located in autophagosome) [direct assay: PMID 25365221]
- ZFYVE26
- ZFYVE26 (located in early endosome) [direct assay: PMID 25365221]
- ZFYVE26 (located in late endosome) [direct assay: PMID 25365221]
- ZFYVE26 (located in lysosome) [direct assay: PMID 25365221]
- lysosome organization
- molecular_function

Gene products: EEA1, IGF2R, LAMP1, MAP1LC3A, PI4KB, SPG11, SPNS1, SQSTM1, ZFYVE26